Possible Homo sapiens genes, matched automatically to the figure's text: RASA1, TERF2IP, RAP1GAP, LRPAP1

Caption: High levels of ID proteins inhibit transcriptional activation of the RAP1GAP gene by bHLH transcription factors in GICs. The balance of the RAP1-GTPase is shifted toward active RAP1-GTP that activates integrin signaling and anchorage of glioma cells to the tumor endothelium. Loss of ID activity derepresses bHLH-mediated activation of Rap1GAP expression, with inhibition of RAP1-GTPase and relative accumulation of RAP1 as RAP1-GDP. Loss of RAP1-GTP results in the release of GICs from the perivascular space, with ensuing loss of stem and tumor-initiating capacity.
Paper: Mesenchymal high-grade glioma is maintained by the ID-RAP1 axis. Francesco Niola, et al. J Clin Invest. 2013 Jan 2;123(1):405-417. PMC3537192, Figure 10
Pathway figure: Mesenchymal high-grade glioma is maintained by the ID-RAP1 axis
